Crosstalk between androgen and Notch signaling pathways in rodent Sertoli cells
Crosstalk between Androgen-ZIP9 Signaling and Notch Pathway in Rodent Sertoli Cells. Alicja Kamińska, et al. Int J Mol Sci. 2020 Nov;21(21):8275. PMC7663815, F11

Schematic representation of the crosstalk between androgen and Notch signaling pathways in rodent Sertoli cells. Notch signaling in Sertoli cells may be induced by Delta-like or Jagged ligands expressed either in Sertoli or germ cells. In Sertoli cells, the action of testosterone via both AR and ZIP9 increases Notch1/N1ICD expression and transcriptional activity of RBP-J. AR signaling is involved in the up-regulation of Hey1 expression, whereas ZIP9-mediated pathway controls Hes1 expression. Green arrows indicate interactions revealed in the present study. Black arrows indicate established steps of androgen and Notch signaling pathways. Red open arrows—up-regulation. AR—nuclear androgen receptor; GC—germ cells; DLL/JAG—Delta-like/Jagged ligands; N1ICD—Notch1 intracellular domain; RBP-J—Recombination signal binding protein; SC—Sertoli cells; T—Testosterone; ZIP9—Zrt- and Irt-like protein 9.

Possible Homo sapiens genes, matched automatically to the figure's text: GC, AR, HES1, HEY1, NOTCH1
